Reaction: 2 (3R,5S)-1-pyrroline-3-hydroxy-5-carboxylate + 2 H2O = O2 + 2 4-hydroxyproline
Not balanced or not checked.
Compounds:
- (3R,5S)-1-pyrroline-3-hydroxy-5-carboxylate (MNXM1372469; chebi:62612), C5H6NO3, charge -1, SMILES O=C([O-])[C@@H]1C[C@@H](O)C=N1
- H2O (WATER; mnx:WATER), H2O, charge 0, SMILES [H]O[H]
- O2 (MNXM735438; chebi:15379), O2, charge 0, SMILES O=O
- 4-hydroxyproline (MNXM736066; seedM:cpd29317)

The same reaction in each source database:
- ModelSEED: O2 + 2 4-hydroxyproline = 2 H2O + 2 H+ + 2 3-Hydroxy-L-1-pyrroline-5-carboxylate

Names: Proline dehydrogenase; rxn397_m
EC numbers: 1.5.99.8 (Transferred entry: 1.5.5.2)
Source identifiers: ModelSEED rxn33333
MetaNetX MNXR180296
